LYZ: innate immunity interactions
Curated in InnateDB. Organism: Homo sapiens.

GRK5 physically associates with LYZ (physical association). pull down, epithelial cell, breast adenocarcinoma cell line, PMID 22952844